One subsystem of Immanuel2024 - Bacillus subtilis Levan Biosynthesis (BioModels MODEL2504110001), a genome-scale metabolic model of Bacillus subtilis: 123 reactions and 68 genes.

1. 2 3 cyclic nucleotide 2 phosphodiesterase 2 3 cyclc AMP, EC 3.1.4.16
   2 3 Cyclic AMP + H2O <-> 3 AMP + H  (cytoplasm or Unknown)
   Genes: BG12930

2. 3 nucleotidase 3 AMP, EC 3.1.3.6
   3 AMP + H2O <-> Adenosine + Phosphate  (cytoplasm or Unknown)
   Genes: BG12930

3. adenosine kinase, EC 2.7.1.20, 2.7.1.74
   Adenosine + ATP -> ADP + AMP + H  (cytoplasm or Unknown)
   Genes: BG10078

4. purine nucleoside phosphorylase Adenosine, EC 2.4.2.1
   Adenosine + Phosphate <-> Adenine + alpha D Ribose 1 phosphate  (cytoplasm or Unknown)
   Genes: BG11330 or BG12581

5. adenine deaminase, EC 3.5.4.2
   Adenine + H2O + H -> Hypoxanthine + Ammonium  (cytoplasm or Unknown)
   Genes: BG11044

6. hypoxanthine phosphoribosyltransferase Hypoxanthine
   Hypoxanthine + 5 Phospho alpha D ribose 1 diphosphate <-> IMP + Diphosphate  (cytoplasm or Unknown)
   Genes: BG10131

7. adenylosuccinate synthetase, EC 6.3.4.4
   L_Aspartate + GTP + IMP -> N6 1 2 Dicarboxyethyl AMP + GDP + 2 H + Phosphate  (cytoplasm or Unknown)
   Genes: BG10002

8. adenylsuccinate lyase, EC 4.3.2.2
   N6 1 2 Dicarboxyethyl AMP <-> AMP + Fumarate  (cytoplasm or Unknown)
   Genes: BG10702

9. adenylosuccinate lyase, EC 4.3.2.2
   S 2 5 Amino 1 5 phospho D ribosyl imidazole 4 carboxamidosuccinate <-> 5 Amino 1 5 Phospho D ribosyl imidazole 4 carboxamide + Fumarate  (cytoplasm or Unknown)
   Genes: BG10702

10. phosphoribosylaminoimidazolecarboxamide formyltransferase, EC 2.1.2.3
   10_Formyltetrahydrofolate + 5 Amino 1 5 Phospho D ribosyl imidazole 4 carboxamide <-> 5 Formamido 1 5 phospho D ribosyl imidazole 4 carboxamide + 5 6 7 8 Tetrahydrofolate  (cytoplasm or Unknown)
   Genes: BG10710

11. IMP cyclohydrolase
   5 Formamido 1 5 phospho D ribosyl imidazole 4 carboxamide -> H2O + IMP  (cytoplasm or Unknown)
   Genes: BG10710

12. IMP dehydrogenase, EC 1.1.1.205
   H2O + IMP + NAD+ -> H + Nicotinamide adenine dinucleotide reduced + Xanthosine 5 phosphate  (cytoplasm or Unknown)
   Genes: BG10073

13. GMP synthase glutamine hydrolysing, EC 6.3.5.2
   ATP + L_Glutamine + H2O + Xanthosine 5 phosphate -> AMP + L_Glutamate + GMP + 2 H + Diphosphate  (cytoplasm or Unknown)
   Genes: BG10647

14. guanylate kinase GMPATP, EC 2.7.4.8
   ATP + GMP <-> ADP + GDP  (cytoplasm or Unknown)
   Genes: BG13386

15. guanylate kinase GMPdATP, EC 2.7.4.8
   dATP + GMP <-> dADP + GDP  (cytoplasm or Unknown)
   Genes: BG13386

16. deoxyadenylate kinase, EC 2.7.4.11, 2.7.4.13, 2.7.4.3
   ATP + dAMP <-> ADP + dADP  (cytoplasm or Unknown)
   Genes: BG10446

17. nucleoside diphosphate kinase ATPdADP, EC 2.7.4.6
   ATP + dADP <-> ADP + dATP  (cytoplasm or Unknown)
   Genes: BG10282

18. NAD kinase dATP, EC 2.7.1.23
   dATP + NAD+ -> dADP + H + NADP+  (cytoplasm or Unknown)
   Genes: BG13143

19. GMP reductase, EC 1.7.1.7
   GMP + 2 H + Nicotinamide adenine dinucleotide phosphate reduced -> IMP + NADP+ + Ammonium  (cytoplasm or Unknown)
   Genes: BG12392

20. guanine phosphoribosyltransferase
   Guanine + 5 Phospho alpha D ribose 1 diphosphate <-> GMP + Diphosphate  (cytoplasm or Unknown)
   Genes: BG10131

21. 5 nucleotidase GMP, EC 3.1.3.5
   GMP + H2O -> Guanosine + Phosphate  (cytoplasm or Unknown)
   Genes: BG12930

22. 3 nucleotidase guanosine 3 phosphate, EC 3.1.3.6
   Guanosine 3 phosphate + H2O <-> Guanosine + Phosphate  (cytoplasm or Unknown)
   Genes: BG12930

23. purine nucleoside phosphorylase Guanosine, EC 2.4.2.1, 2.4.2.15
   Guanosine + Phosphate <-> Guanine + alpha D Ribose 1 phosphate  (cytoplasm or Unknown)
   Genes: BG11330 or BG12581

24. guanine deaminase, EC 3.5.4.3
   Guanine + H2O + H -> Ammonium + Xanthine  (cytoplasm or Unknown)
   Genes: BG13240

25. purine nucleoside phosphorylase Xanthosine, EC 2.4.2.-, 2.4.2.1
   Phosphate + Xanthosine <-> alpha D Ribose 1 phosphate + Xanthine  (cytoplasm or Unknown)
   Genes: BG11330 or BG12581

26. phosphopentomutase, EC 5.4.2, 5.4.2.2, 5.4.2.7
   alpha D Ribose 1 phosphate <-> alpha D Ribose 5 phosphate  (cytoplasm or Unknown)
   Genes: BG11331

27. phosphoribosylpyrophosphate synthetase, EC 2.7.6.1
   ATP + alpha D Ribose 5 phosphate <-> AMP + H + 5 Phospho alpha D ribose 1 diphosphate  (cytoplasm or Unknown)
   Genes: BG10114

28. adenine phosphoribosyltransferase, EC 2.4.2.7, 2.4.2.8
   Adenine + 5 Phospho alpha D ribose 1 diphosphate -> AMP + Diphosphate  (cytoplasm or Unknown)
   Genes: BG12568

29. glutamine phosphoribosyldiphosphate amidotransferase, EC 2.4.2.14
   L_Glutamine + H2O + 5 Phospho alpha D ribose 1 diphosphate -> L_Glutamate + Diphosphate + 5 Phospho beta D ribosylamine  (cytoplasm or Unknown)
   Genes: BG10707

30. phosphoribosylglycinamide synthetase
   ATP + Glycine + 5 Phospho beta D ribosylamine -> ADP + N1 5 Phospho D ribosyl glycinamide + H + Phosphate  (cytoplasm or Unknown)
   Genes: BG10711

31. phosphoribosylglycinamide formyltransferase irreversible
   10_Formyltetrahydrofolate + N1 5 Phospho D ribosyl glycinamide -> N2 Formyl N1 5 phospho D ribosyl glycinamide + H + 5 6 7 8 Tetrahydrofolate  (cytoplasm or Unknown)
   Genes: BG10709

32. phosphoribosylformylglycinamidine synthase, EC 6.3.5.3
   ATP + N2 Formyl N1 5 phospho D ribosyl glycinamide + L_Glutamine + H2O -> ADP + 2 Formamido N1 5 phospho D ribosyl acetamidine + L_Glutamate + 2 H + Phosphate  (cytoplasm or Unknown)
   Genes: BG10705 and BG10706 and BG10704

33. phosphoribosylaminoimidazole synthetase, EC 6.3.3.1
   ATP + 2 Formamido N1 5 phospho D ribosyl acetamidine -> ADP + 5 amino 1 5 phospho D ribosyl imidazole + H + Phosphate  (cytoplasm or Unknown)
   Genes: BG10708

34. phosphoribosylaminoimidazole carboxylase ATP dependent
   5 amino 1 5 phospho D ribosyl imidazole + ATP + CO2 + H2O -> 5 amino 1 5 phospho D ribosyl imidazole 4 carboxylate + ADP + 2 H + Phosphate  (cytoplasm or Unknown)
   Genes: BG10700 and BG10701

35. phosphoribosylaminoimidazolesuccinocarboxamide synthase
   5 amino 1 5 phospho D ribosyl imidazole 4 carboxylate + L_Aspartate + ATP <-> S 2 5 Amino 1 5 phospho D ribosyl imidazole 4 carboxamidosuccinate + ADP + H + Phosphate  (cytoplasm or Unknown)
   Genes: BG10703

36. Phosphoribosylglycinamide formyltransferase 2, EC 2.1.2, 2.1.2.-
   ATP + Formate + N1 5 Phospho D ribosyl glycinamide -> ADP + N2 Formyl N1 5 phospho D ribosyl glycinamide + H + Phosphate  (cytoplasm or Unknown)
   Genes: BG10924

37. orotate phosphoribosyltransferase, EC 2.4.2.10
   Orotidine 5 phosphate + Diphosphate <-> Orotate + 5 Phospho alpha D ribose 1 diphosphate  (cytoplasm or Unknown)
   Genes: BG10720

38. dihydoorotic acid dehydrogenase
   S Dihydroorotate + O2 <-> Hydrogen_peroxide + Orotate  (cytoplasm or Unknown)
   Genes: BG10717 and BG10718

39. uracil phosphoribosyltransferase, EC 2.4.2.9
   5 Phospho alpha D ribose 1 diphosphate + Uracil -> Diphosphate + UMP  (cytoplasm or Unknown)
   Genes: BG10945

40. 5 nucleotidase UMP, EC 3.1.3.5
   H2O + UMP -> Phosphate + Uridine  (cytoplasm or Unknown)
   Genes: BG12930

41. 3 nucleotidase 3 UMP, EC 3.1.3.6
   3 UMP + H2O <-> Phosphate + Uridine  (cytoplasm or Unknown)
   Genes: BG12930

42. pyrimidine nucleoside phosphorylase uracil
   Phosphate + Uridine <-> alpha D Ribose 1 phosphate + Uracil  (cytoplasm or Unknown)
   Genes: BG10985

43. purine nucleoside phosphorylase Inosine, EC 2.4.2.1, 2.4.2.15
   Inosine + Phosphate <-> Hypoxanthine + alpha D Ribose 1 phosphate  (cytoplasm or Unknown)
   Genes: BG11330 or BG12581

44. purine nucleoside phosphorylase Deoxyinosine, EC 2.4.2.1, 2.4.2.4
   Deoxyinosine + Phosphate <-> 2 Deoxy D ribose 1 phosphate + Hypoxanthine  (cytoplasm or Unknown)
   Genes: BG12581 or BG11330

45. purine nucleoside phosphatase deoxyuridine, EC 2.4.2.1, 2.4.2.2, 2.4.2.3
   Deoxyuridine + Phosphate <-> 2 Deoxy D ribose 1 phosphate + Uracil  (cytoplasm or Unknown)
   Genes: BG10985

46. phosphopentomutase deoxyribose, EC 5.4.2.7
   2 Deoxy D ribose 1 phosphate <-> 2 Deoxy D ribose 5 phosphate  (cytoplasm or Unknown)
   Genes: BG11331

47. Deoxyribose phosphate aldolase
   2 Deoxy D ribose 5 phosphate <-> Acetaldehyde + Glyceraldehyde 3 phosphate  (cytoplasm or Unknown)
   Genes: BG10983

48. purine nucleoside phosphorylase Deoxyadenosine, EC 2.4.2.1
   Deoxyadenosine + Phosphate <-> 2 Deoxy D ribose 1 phosphate + Adenine  (cytoplasm or Unknown)
   Genes: BG12581 or BG11330

49. purine nucleoside phosphorylase Deoxyguanosine, EC 2.4.2.1, 2.4.2.4
   Deoxyguanosine + Phosphate <-> 2 Deoxy D ribose 1 phosphate + Guanine  (cytoplasm or Unknown)
   Genes: BG12581 or BG11330

50. thymidine phosphorylase, EC 2.4.2.2, 2.4.2.4
   Phosphate + Thymidine <-> 2 Deoxy D ribose 1 phosphate + Thymine  (cytoplasm or Unknown)
   Genes: BG10985

51. 5 Methylcytosine aminohydrolase
   5_Methylcytosine + H2O + H <-> Ammonium + Thymine  (cytoplasm or Unknown)
   Genes: BG10082

52. xanthine dehydrogenase
   H2O + Hypoxanthine + NAD+ -> H + Nicotinamide adenine dinucleotide reduced + Xanthine  (cytoplasm or Unknown)
   Genes: BG13990 or BG13988 or BG13992 or BG13989 or BG13991

53. xanthine dehydrogenase
   H2O + NAD+ + Xanthine -> H + Nicotinamide adenine dinucleotide reduced + Urate  (cytoplasm or Unknown)
   Genes: BG13991 or BG13988 or BG13990 or BG13992 or BG13989

54. uricase, EC 1.7.3.3
   2 H2O + O2 + Urate -> Allantoin + CO2 + Hydrogen_peroxide  (cytoplasm or Unknown)
   Genes: BG13986 or BG13987

55. allantoinase, EC 3.5.2.5
   Allantoin + H2O -> Allantoate + H  (cytoplasm or Unknown)
   Genes: BG13982

56. Allantoate aminohydrolase reversible, EC 3.5.3.4
   Allantoate + H2O <-> Ureidoglycolate + Urea  (cytoplasm or Unknown)

57. xanthine phosphoribosyltransferase, EC 2.4.2.22, 2.4.2.8
   5 Phospho alpha D ribose 1 diphosphate + Xanthine -> Diphosphate + Xanthosine 5 phosphate  (cytoplasm or Unknown)
   Genes: BG11079

58. 5 nucleotidase XMP, EC 3.1.3.5
   H2O + Xanthosine 5 phosphate -> Phosphate + Xanthosine  (cytoplasm or Unknown)
   Genes: BG12930

59. purine nucleoside phosphorylase nebularine, EC 2.4.2.1
   H + Nebularine + Phosphate <-> Purine + alpha D Ribose 1 phosphate  (cytoplasm or Unknown)
   Genes: BG11330 or BG12581

60. pyrimidine nucleoside phosphorylase cytosine
   Cytosine + alpha D Ribose 1 phosphate <-> Cytidine + Phosphate  (cytoplasm or Unknown)
   Genes: BG10985

61. 3 nucleotidase 3 cMP, EC 3.1.3.6
   3 CMP + H2O <-> Cytidine + Phosphate  (cytoplasm or Unknown)
   Genes: BG12930

62. cytidine deaminase, EC 3.5.4.5
   Cytidine + H2O + H -> Ammonium + Uridine  (cytoplasm or Unknown)
   Genes: BG10477

63. uridine kinase ATPUridine, EC 2.7.1.213, 2.7.1.48
   ATP + Uridine -> ADP + H + UMP  (cytoplasm or Unknown)
   Genes: BG12696

64. uridylate kinase UMP
   ATP + UMP -> ADP + UDP  (cytoplasm or Unknown)
   Genes: BG11004 or BG12675

65. uridine kinase GTPUridine, EC 2.7.1.48
   GTP + Uridine -> GDP + H + UMP  (cytoplasm or Unknown)
   Genes: BG12696

66. uridine kinase ITPUridine, EC 2.7.1.48
   ITP + Uridine -> H + IDP + UMP  (cytoplasm or Unknown)
   Genes: BG12696

67. nucleoside diphophate kinase ATPIDP, EC 2.7.4.6
   ATP + IDP <-> ADP + ITP  (cytoplasm or Unknown)
   Genes: BG10282

68. cytidine kinase ITP
   Cytidine + ITP -> CMP + H + IDP  (cytoplasm or Unknown)
   Genes: BG12696

69. cytidine kinase ATP, EC 2.7.1.213, 2.7.1.48
   ATP + Cytidine -> ADP + CMP + H  (cytoplasm or Unknown)
   Genes: BG12696

70. cytidine kinase GTP, EC 2.7.1.213, 2.7.1.48
   Cytidine + GTP -> CMP + GDP + H  (cytoplasm or Unknown)
   Genes: BG12696

71. N Ribosylnicotinamideorthophosphate ribosyltransferase
   Phosphate + N_Ribosylnicotinamide <-> H + Nicotinamide + alpha D Ribose 1 phosphate  (cytoplasm or Unknown)
   Genes: BG11330 or BG12581

72. 2 3 cyclic nucleotide 2 phosphodiesterase 2 3 cyclic UMP, EC 3.1.4.16
   2 3 Cyclic UMP + H2O <-> 3 UMP + H  (cytoplasm or Unknown)
   Genes: BG12930

73. 2 3 cyclic nucleotide 2 phosphodiesterase 2 3 cyclic CMP, EC 3.1.4.16
   2 3 Cyclic CMP + H2O <-> 3 CMP + H  (cytoplasm or Unknown)
   Genes: BG12930

74. 2 3 cyclic nucleotide 2 phosphodiesterase 2 3 cyclic GMP, EC 3.1.4.16
   2 3 Cyclic GMP + H2O <-> Guanosine 3 phosphate + H  (cytoplasm or Unknown)
   Genes: BG12930

75. adenylate kinase, EC 2.7.4.3
   AMP + ATP <-> 2 ADP  (cytoplasm or Unknown)
   Genes: BG10446

76. adenylate kinase Inorganic triphosphate, EC 2.7.4.3
   AMP + Inorganic_triphosphate <-> ADP + Diphosphate  (cytoplasm or Unknown)
   Genes: BG10446

77. adenosylhomocysteine nucleosidase, EC 3.2.2.9
   S Adenosyl L homocysteine + H2O -> Adenine + S Ribosyl L homocysteine  (cytoplasm or Unknown)
   Genes: BG13800

78. aspartate carbamoyltransferase, EC 2.1.3.2
   L_Aspartate + Carbamoyl_phosphate -> N Carbamoyl L aspartate + H + Phosphate  (cytoplasm or Unknown)
   Genes: BG10713

79. dihydroorotase, EC 3.5.2.3
   S Dihydroorotate + H2O <-> N Carbamoyl L aspartate + H  (cytoplasm or Unknown)
   Genes: BG10714

80. cytidylate kinase CMP, EC 2.7.4.14, 2.7.4.25
   ATP + CMP <-> ADP + CDP  (cytoplasm or Unknown)
   Genes: BG11004

81. nucleoside diphosphate kinase ATPCDP, EC 2.7.4.6
   ATP + CDP <-> ADP + CTP  (cytoplasm or Unknown)
   Genes: BG10282

82. ribonucleoside diphosphate reductase CDP, EC 1.17.4.1
   CDP + Reduced_thioredoxin -> dCDP + H2O + Oxidized_thioredoxin  (cytoplasm or Unknown)
   Genes: BG11404 and BG11405 and BG11426

83. cytidylate kinase dCMP, EC 2.7.4.13, 2.7.4.14, 2.7.4.25
   ATP + dCMP <-> ADP + dCDP  (cytoplasm or Unknown)
   Genes: BG11004

84. nucleoside diphosphate kinase ATPdCDP, EC 2.7.4.6
   ATP + dCDP <-> ADP + dCTP  (cytoplasm or Unknown)
   Genes: BG10282

85. NAD kinase dCTP, EC 2.7.1.23
   dCTP + NAD+ -> dCDP + H + NADP+  (cytoplasm or Unknown)
   Genes: BG13143

86. dCMP deaminase CMP
   CMP + H2O + H -> Ammonium + UMP  (cytoplasm or Unknown)
   Genes: BG10481

87. deoxyinosine kinase
   ATP + Deoxyinosine -> ADP + dIMP  (cytoplasm or Unknown)
   Genes: BG10079

88. GTP diphosphokinase, EC 2.7.6.5
   ATP + GTP -> AMP + Guanosine 3 diphosphate 5 triphosphate + H  (cytoplasm or Unknown)
   Genes: BG12665

89. NAD kinase, EC 2.7.1.23
   ATP + NAD+ -> ADP + H + NADP+  (cytoplasm or Unknown)
   Genes: BG13143

90. NAD kinase GTP, EC 2.7.1.23
   GTP + NAD+ -> GDP + H + NADP+  (cytoplasm or Unknown)
   Genes: BG13143

91. nucleoside diphosphate kinase ATPGDP, EC 2.7.4.6
   ATP + GDP <-> ADP + GTP  (cytoplasm or Unknown)
   Genes: BG10282

92. nucleoside diphosphate kinase ATPUDP, EC 2.7.4.6
   ATP + UDP <-> ADP + UTP  (cytoplasm or Unknown)
   Genes: BG10282

93. CTP synthase NH3, EC 6.3.4.2
   ATP + Ammonium + UTP -> ADP + CTP + 2 H + Phosphate  (cytoplasm or Unknown)
   Genes: BG10410

94. CTP synthase glutamine, EC 6.3.4.2
   ATP + L_Glutamine + H2O + UTP -> ADP + CTP + L_Glutamate + 2 H + Phosphate  (cytoplasm or Unknown)
   Genes: BG10410

95. 5 nucleotidase CMP, EC 3.1.3.5, 3.1.3.91
   CMP + H2O -> Cytidine + Phosphate  (cytoplasm or Unknown)
   Genes: BG12930

96. 5 nucleotidase AMP, EC 3.1.3.5
   AMP + H2O -> Adenosine + Phosphate  (cytoplasm or Unknown)
   Genes: BG12930

97. orotidine 5 phosphate decarboxylase, EC 4.1.1.23
   H + Orotidine 5 phosphate -> CO2 + UMP  (cytoplasm or Unknown)
   Genes: BG10719

98. ribonucleoside diphosphate reductase ADP, EC 1.17.4.1
   ADP + Reduced_thioredoxin -> dADP + H2O + Oxidized_thioredoxin  (cytoplasm or Unknown)
   Genes: BG11404 and BG11405 and BG11426

99. ribonucleoside diphosphate reductase GDP, EC 1.17.4.1
   GDP + Reduced_thioredoxin -> dGDP + H2O + Oxidized_thioredoxin  (cytoplasm or Unknown)
   Genes: BG11404 and BG11405 and BG11426

100. deoxyguanylate kinase dGMPATP, EC 2.7.4.12, 2.7.4.13, 2.7.4.8
   ATP + dGMP <-> ADP + dGDP  (cytoplasm or Unknown)
   Genes: BG13386

101. nucleoside diphosphate kinase ATPdGDP, EC 2.7.4.6
   ATP + dGDP <-> ADP + dGTP  (cytoplasm or Unknown)
   Genes: BG10282

102. NAD kinase dGTP, EC 2.7.1.23
   dGTP + NAD+ -> dGDP + H + NADP+  (cytoplasm or Unknown)
   Genes: BG13143

103. ribonucleoside diphosphate reductase UDP, EC 1.17.4.1
   Reduced_thioredoxin + UDP -> dUDP + H2O + Oxidized_thioredoxin  (cytoplasm or Unknown)
   Genes: BG11404 and BG11405 and BG11426

104. nucleoside diphosphate kinase ATPdUDP, EC 2.7.4.6
   ATP + dUDP <-> ADP + dUTP  (cytoplasm or Unknown)
   Genes: BG10282

105. dUTP diphosphatase, EC 3.6.1.-, 3.6.1.23, 3.6.1.9
   dUTP + H2O -> dUMP + H + Diphosphate  (cytoplasm or Unknown)
   Genes: BG13437 or BG13728

106. 5 nucleotidase dUMP, EC 3.1.3.5, 3.1.3.89
   dUMP + H2O -> Deoxyuridine + Phosphate  (cytoplasm or Unknown)
   Genes: BG12930

107. deoxyuridine kinase ATPDeoxyuridine, EC 2.7.1.145, 2.7.1.21
   ATP + Deoxyuridine -> ADP + dUMP + H  (cytoplasm or Unknown)
   Genes: BG10419

108. thymidylate synthase, EC 2.1.1.45
   dUMP + 5 10 Methylenetetrahydrofolate -> 7 8 Dihydrofolate + dTMP  (cytoplasm or Unknown)
   Genes: BG11190 or BG10794

109. dTMP kinase, EC 2.7.4.12, 2.7.4.13, 2.7.4.9
   ATP + dTMP <-> ADP + dTDP  (cytoplasm or Unknown)
   Genes: BG10092

110. nucleoside diphosphate kinase ATPdTDP, EC 2.7.4.6
   ATP + dTDP <-> ADP + dTTP  (cytoplasm or Unknown)
   Genes: BG10282

111. NAD kinase dTTP, EC 2.7.1.23
   dTTP + NAD+ -> dTDP + H + NADP+  (cytoplasm or Unknown)
   Genes: BG13143

112. 5 nucleotidase dTMP, EC 3.1.3.35, 3.1.3.5, 3.1.3.89
   dTMP + H2O -> Phosphate + Thymidine  (cytoplasm or Unknown)
   Genes: BG12930

113. thymidine kinase ATPthymidine, EC 2.7.1.145, 2.7.1.21
   ATP + Thymidine -> ADP + dTMP + H  (cytoplasm or Unknown)
   Genes: BG10419

114. uridylate kinase dUMP
   ATP + dUMP -> ADP + dUDP  (cytoplasm or Unknown)
   Genes: BG11004 or BG12675

115. uridylate kinase dUMP
   ATP + dUMP <-> ADP + dUDP  (cytoplasm or Unknown)
   Genes: BG10092

116. deoxycytidine kinase, EC 2.7.1.145, 2.7.1.213, 2.7.1.74
   ATP + Deoxycytidine -> ADP + dCMP + H  (cytoplasm or Unknown)
   Genes: BG10078

117. dCMP deaminase
   dCMP + H2O + H -> dUMP + Ammonium  (cytoplasm or Unknown)
   Genes: BG10481

118. 5 nucleotidase dCMP, EC 3.1.3.5, 3.1.3.89
   dCMP + H2O -> Deoxycytidine + Phosphate  (cytoplasm or Unknown)
   Genes: BG12930

119. deoxycytidine deaminase, EC 3.5.4.5
   Deoxycytidine + H2O + H -> Deoxyuridine + Ammonium  (cytoplasm or Unknown)
   Genes: BG10477

120. deoxyadenosine kinase, EC 2.7.1.145, 2.7.1.74, 2.7.1.76
   ATP + Deoxyadenosine -> ADP + dAMP + H  (cytoplasm or Unknown)
   Genes: BG10078

121. 5 nucleotidase dAMP, EC 3.1.3.5, 3.1.3.89
   dAMP + H2O -> Deoxyadenosine + Phosphate  (cytoplasm or Unknown)
   Genes: BG12930

122. deoxyguanosine kinase, EC 2.7.1.113, 2.7.1.145, 2.7.1.74
   ATP + Deoxyguanosine -> ADP + dGMP + H  (cytoplasm or Unknown)
   Genes: BG10079

123. 5 nucleotidase dGMP, EC 3.1.3.5, 3.1.3.89
   dGMP + H2O -> Deoxyguanosine + Phosphate  (cytoplasm or Unknown)
   Genes: BG12930

Genes: BG12930, BG10078, BG11044, BG10446, BG12568, BG10702, BG10002, BG13800, BG10710, BG10700, BG10701, BG13982, BG10713, BG10410, BG10477, BG12696, BG11004, BG10481, BG13386, BG10079, BG10717, BG10718, BG10714, BG10983, BG10092, BG10419, BG10985, BG13437, BG13728, BG10709, BG10924, BG10707, BG12392, BG10647, BG12665, BG13240, BG10131, BG10073, BG10082, BG13143, BG10282, BG10719, BG10720, BG11331, BG10711, BG10708, BG10703, BG10705, BG10706, BG10704, BG10114, BG11330, BG12581, BG11404, BG11405, BG11426, BG11190, BG10794, BG10945, BG13986, BG13987, BG12675, BG13990, BG13988, BG13992, BG13989, BG13991, BG11079

Subsystem: Nucleotides and nucleic acids